Data on one enzyme class from the literature (BRENDA) (part 11 of 14)
Reaction: Narrow endopeptidase specificity. Cleaves Pro-Leu-Ala-Gln-Ala-/-Val-Arg-Ser-Ser-Ser in the membrane-bound, 26-kDa form of tumor necrosis factor alpha (TNFalpha). Similarly cleaves other membrane-anchored, cell-surface proteins to 'shed' the extracellular domains
IC50 in Sus scrofa: 0.000018 mM for 4-[(2-methylquinolin-4-yl)methoxy]-N-[(2,4,6-trioxo-5-phenylhexahydropyrimidin-5-yl)methyl]benzamide [Duan 2006]; 0.000018 mM for N-[(5-benzyl-2,4,6-trioxohexahydropyrimidin-5-yl)methyl]-4-[(2-methylquinolin-4-yl)methoxy]benzamide (IC50: 0.000018 mM) [Duan 2006]; 0.000019 mM for N-[[5-(1-methylethyl)-2,4,6-trioxohexahydropyrimidin-5-yl]methyl]-4-[(2-methylquinolin-4-yl)methoxy]benzamide [Duan 2006]; 0.000019 mM for N-[[5-(1-methylethyl)-2,4,6-trioxohexahydropyrimidin-5-yl]methyl]-4-[(2-methylquinolin-4-yl)methoxy]benzamide (IC50: 0.000019 mM) [Duan 2006]; 0.000024 mM for 4-[(2-methylquinolin-4-yl)methoxy]-N-(6,8,10-trioxo-7,9-diazaspiro[4.5]dec-1-yl)benzamide [Duan 2006]; 0.000024 mM for 4-[(2-methylquinolin-4-yl)methoxy]-N-(6,8,10-trioxo-7,9-diazaspiro[4.5]dec-1-yl)benzamide (IC50: 0.000024 mM) [Duan 2006]; 0.000026 mM for 4-[(2-methylquinolin-4-yl)methoxy]-N-[(5-methyl-2,4,6-trioxohexahydropyrimidin-5-yl)methyl]benzamide [Duan 2006]; 0.000026 mM for 4-[(2-methylquinolin-4-yl)methoxy]-N-[(5-methyl-2,4,6-trioxohexahydropyrimidin-5-yl)methyl]benzamide (IC50: 0.000026 mM) [Duan 2006]; 0.000029 mM for 4-[(2-methylquinolin-4-yl)methoxy]-N-([5-[1-(methylsulfonyl)piperidin-4-yl]-2,4,6-trioxohexahydropyrimidin-5-yl]methyl)benzamide (IC50: 0.000029 mM) [Duan 2006]; 0.000029 mM for 4-[(2-methylquinolin-4-yl)methoxy]-N-[6,8,10-trioxo-2-(pyridin-3-ylcarbonyl)-2,7,9-triazaspiro[4.5]dec-4-yl]benzamide (IC50: 0.000029 mM) [Duan 2006]; 0.000029 mM for N-([5-[4-(2,2-dimethylpropanoyl)piperazin-1-yl]-2,4,6-trioxohexahydropyrimidin-5-yl]methyl)-4-[(2-methylquinolin-4-yl)methoxy]benzamide (IC50: 0.000029 mM) [Duan 2006]; 0.000031 mM for 4-[(2-methylquinolin-4-yl)methoxy]-N-([2,4,6-trioxo-5-[1-(tetrahydro-2H-pyran-2-yl)piperidin-4-yl]hexahydropyrimidin-5-yl]methyl)benzamide [Duan 2006]; 0.000031 mM for 4-[(2-methylquinolin-4-yl)methoxy]-N-([2,4,6-trioxo-5-[1-(tetrahydro-2H-pyran-4-yl)piperidin-4-yl]hexahydropyrimidin-5-yl]methyl)benzamide (IC50: 0.000031 mM) [Duan 2006]; 0.000036 mM for 4-[(2-methylquinolin-4-yl)methoxy]-N-[2-(methylsulfonyl)-6,8,10-trioxo-2,7,9-triazaspiro[4.5]dec-4-yl]benzamide (IC50: 0.000036 mM) [Duan 2006]; 0.000044 mM for 4-[(2-methylquinolin-4-yl)methoxy]-N-(6,8,10-trioxo-2-oxa-7,9-diazaspiro[4.5]dec-4-yl)benzamide [Duan 2006]; 0.000044 mM for 4-[(2-methylquinolin-4-yl)methoxy]-N-(6,8,10-trioxo-2-oxa-7,9-diazaspiro[4.5]dec-4-yl)benzamide (IC50: 0.000044 mM) [Duan 2006]; 0.000047 mM for tert-butyl 4-(5-[[([4-[(2-methylquinolin-4-yl)methoxy]phenyl]carbonyl)amino]methyl]-2,4,6-trioxohexahydropyrimidin-5-yl)piperidine-1-carboxylate [Duan 2006]
IC50 in Sus scrofa: 0.000047 mM for tert-butyl 4-(5-[[([4-[(2-methylquinolin-4-yl)methoxy]phenyl]carbonyl)amino]methyl]-2,4,6-trioxohexahydropyrimidin-5-yl)piperidine-1-carboxylate (IC50: 0.000047 mM) [Duan 2006]; 0.000052 mM for N-([5-[1-(1-methylethyl)piperidin-4-yl]-2,4,6-trioxohexahydropyrimidin-5-yl]methyl)-4-[(2-methylquinolin-4-yl)methoxy]benzamide [Duan 2006]; 0.000052 mM for N-([5-[1-(1-methylethyl)piperidin-4-yl]-2,4,6-trioxohexahydropyrimidin-5-yl]methyl)-4-[(2-methylquinolin-4-yl)methoxy]benzamide (IC50: 0.000052 mM) [Duan 2006]; 0.000055 mM for 4-[(2-methylquinolin-4-yl)methoxy]-N-[(2,4,6-trioxo-5-piperidin-4-ylhexahydropyrimidin-5-yl)methyl]benzamide [Duan 2006]; 0.000055 mM for N-(8-acetyl-1,3,5-trioxo-2,4,8-triazaspiro[5.5]undec-11-yl)-4-[(2-methylquinolin-4-yl)methoxy]benzamide [Duan 2006]; 0.000055 mM for 4-[(2-methylquinolin-4-yl)methoxy]-N-[(2,4,6-trioxo-5-piperidin-4-ylhexahydropyrimidin-5-yl)methyl]benzamide (IC50: 0.000055 mM) [Duan 2006]; 0.000055 mM for N-(2-acetyl-6,8,10-trioxo-2,7,9-triazaspiro[4.5]dec-4-yl)-4-[(2-methylquinolin-4-yl)methoxy]benzamide (IC50: 0.000055 mM) [Duan 2006]; 0.000057 mM for N-[[5-(1-methylpiperidin-4-yl)-2,4,6-trioxohexahydropyrimidin-5-yl]methyl]-4-[(2-methylquinolin-4-yl)methoxy]benzamide [Duan 2006]; 0.000057 mM for N-[[5-(1-methylpiperidin-4-yl)-2,4,6-trioxohexahydropyrimidin-5-yl]methyl]-4-[(2-methylquinolin-4-yl)methoxy]benzamide (IC50: 0.000057 mM) [Duan 2006]; 0.000058 mM for N-[[5-(4-methylpiperazin-1-yl)-2,4,6-trioxohexahydropyrimidin-5-yl]methyl]-4-[(2-methylquinolin-4-yl)methoxy]benzamide [Duan 2006]; 0.000058 mM for N-[[5-(4-methylpiperazin-1-yl)-2,4,6-trioxohexahydropyrimidin-5-yl]methyl]-4-[(2-methylquinolin-4-yl)methoxy]benzamide (IC50: 0.000058 mM) [Duan 2006]; 0.000062 mM for N-([5-[4-(5-amino-8-carbamimidamido-4-oxooctyl)piperazin-1-yl]-2,4,6-trioxohexahydropyrimidin-5-yl]methyl)-4-[(2-methylquinolin-4-yl)methoxy]benzamide [Duan 2006]; 0.000062 mM for N-[[5-(4-ethynylpiperazin-1-yl)-2,4,6-trioxohexahydropyrimidin-5-yl]methyl]-4-[(2-methylquinolin-4-yl)methoxy]benzamide (IC50: 0.000062 mM) [Duan 2006]; 0.000111 mM for N-[2-(2,2-dimethylpropanoyl)-6,8,10-trioxo-2,7,9-triazaspiro[4.5]dec-4-yl]-4-[(2-methylquinolin-4-yl)methoxy]benzamide (IC50: 0.000111 mM) [Duan 2006]; 0.000128 mM for tert-butyl 11-[([4-[(2-methylquinolin-4-yl)methoxy]phenyl]carbonyl)amino]-1,3,5-trioxo-2,4,8-triazaspiro[5.5]undecane-8-carboxylate [Duan 2006]; 0.000128 mM for tert-butyl 4-[([4-[(2-methylquinolin-4-yl)methoxy]phenyl]carbonyl)amino]-6,8,10-trioxo-2,7,9-triazaspiro[4.5]decane-2-carboxylate (IC50: 0.000128 mM) [Duan 2006]
IC50 in Sus scrofa: 0.000138 mM for 4-[(2-methylquinolin-4-yl)methoxy]-N-(1,3,5-trioxo-2,4-diazaspiro[5.5]undec-7-yl)benzamide [Duan 2006]; 0.000138 mM for 4-[(2-methylquinolin-4-yl)methoxy]-N-(1,3,5-trioxo-2,4-diazaspiro[5.5]undec-7-yl)benzamide (IC50: 0.000138 mM) [Duan 2006]; 0.0008 mM for 5-methyl-5-(3-[4-[(2-methylquinolin-4-yl)methoxy]phenyl]-3-oxopropyl)pyrimidine-2,4,6(1H,3H,5H)-trione [Duan 2006]; 0.0008 mM for 5-methyl-5-(3-[4-[(2-methylquinolin-4-yl)methoxy]phenyl]-3-oxopropyl)pyrimidine-2,4,6(1H,3H,5H)-trione (IC50: 0.0008 mM) [Duan 2006]; 0.00103 mM for 5-methyl-5-[4-[(2-methylquinolin-4-yl)methoxy]phenyl]pyrimidine-2,4,6(1H,3H,5H)-trione [Duan 2006]; 0.0013 mM for 5-methyl-5-[4-[(2-methylquinolin-4-yl)methoxy]phenoxy]pyrimidine-2,4,6(1H,3H,5H)-trione [Duan 2006]; 0.0013 mM for 5-methyl-5-[4-[(2-methylquinolin-4-yl)methoxy]phenoxy]pyrimidine-2,4,6(1H,3H,5H)-trione (IC50: 0.0013 mM) [Duan 2006]; 0.0022 mM for 5-methyl-5-[4-[(2-methylquinolin-4-yl)methoxy]benzyl]pyrimidine-2,4,6(1H,3H,5H)-trione [Duan 2006]; 0.0022 mM for 5-methyl-5-[4-[(2-methylquinolin-4-yl)methoxy]benzyl]pyrimidine-2,4,6(1H,3H,5H)-trione (IC50: 0.0022 mM) [Duan 2006]; 0.00236 mM for 4-[(2-methylquinolin-4-yl)methoxy]-N-[(5-methyl-2,4,6-trioxohexahydropyrimidin-5-yl)(pyridin-4-yl)methyl]benzamide [Duan 2006]; 0.00236 mM for 4-[(2-methylquinolin-4-yl)methoxy]-N-[(5-methyl-2,4,6-trioxohexahydropyrimidin-5-yl)(pyridin-4-yl)methyl]benzamide (IC50: 0.00236 mM) [Duan 2006]; 0.011 mM for 5-methyl-5-[(2E)-3-[4-[(2-methylquinolin-4-yl)methoxy]phenyl]prop-2-en-1-yl]pyrimidine-2,4,6(1H,3H,5H)-trione [Duan 2006]; 0.011 mM for 5-methyl-5-(3-[4-[(2-methylquinolin-4-yl)methoxy]phenyl]prop-2-en-1-yl)pyrimidine-2,4,6(1H,3H,5H)-trione (IC50: 0.011 mM) [Duan 2006]; 0.012 mM for N-[4-[(2-methylquinolin-4-yl)methoxy]phenyl]-3-(5-methyl-2,4,6-trioxohexahydropyrimidin-5-yl)propanamide [Duan 2006]; 0.012 mM for N-[4-[(2-methylquinolin-4-yl)methoxy]phenyl]-2-(5-methyl-2,4,6-trioxohexahydropyrimidin-5-yl)acetamide (IC50: 0.012 mM) [Duan 2006]; 0.049 mM for 5-methyl-5-(2-[4-[(2-methylquinolin-4-yl)methoxy]phenyl]ethyl)pyrimidine-2,4,6(1H,3H,5H)-trione [Duan 2006]; 0.049 mM for 5-methyl-5-(2-[4-[(2-methylquinolin-4-yl)methoxy]phenyl]ethyl)pyrimidine-2,4,6(1H,3H,5H)-trione (IC50: 0.049 mM) [Duan 2006]; 0.1 mM for 5-methyl-5-(3-[4-[(2-methylquinolin-4-yl)methoxy]phenyl]propyl)pyrimidine-2,4,6(1H,3H,5H)-trione (IC50 above 0.1 mM) [Duan 2006]; 0.1 mM for 4-[(2-methylquinolin-4-yl)methoxy]-N-(5-methyl-2,4,6-trioxohexahydropyrimidin-5-yl)benzamide (IC50 above 0.1 mM) [Duan 2006]
IC50 in Sus scrofa: 0.1 mM for 2-[4-[(2-methylquinolin-4-yl)methoxy]phenyl]-N-[(5-methyl-2,4,6-trioxohexahydropyrimidin-5-yl)methyl]acetamide (IC50 above 0.1 mM) [Duan 2006]; 0.1 mM for 5-methyl-5-(3-[4-[(2-methylquinolin-4-yl)methoxy]phenyl]propyl)pyrimidine-2,4,6(1H,3H,5H)-trione (IC50: above 0.1 mM) [Duan 2006]; 0.1 mM for 4-[(2-methylquinolin-4-yl)methoxy]-N-(5-methyl-2,4,6-trioxohexahydropyrimidin-5-yl)benzamide (IC50: above 0.1 mM) [Duan 2006]; 0.1 mM for 2-[4-[(2-methylquinolin-4-yl)methoxy]phenyl]-N-[(5-methyl-2,4,6-trioxohexahydropyrimidin-5-yl)methyl]acetamide (IC50: above 0.1 mM) [Duan 2006]; 0.000011 mM for (5S,6R)-N-[4-[(2-methylquinolin-4-yl)methoxy]phenyl]-2,4-dioxo-1,3-diazaspiro[4.5]decane-6-carboxamide [Sheppeck 2007]; 0.000013 mM for tert-butyl (5R,9R)-9-[([4-[(2-methylquinolin-4-yl)methoxy]phenyl]carbonyl)amino]-2,4-dioxo-1,3,7-triazaspiro[4.4]nonane-7-carboxylate [Sheppeck 2007]; 0.000017 mM for 2-[(5R,6S)-2,4-dioxo-1,3-diazaspiro[4.4]non-6-yl]-N-[4-[(2-methylquinolin-4-yl)methoxy]phenyl]acetamide [Sheppeck 2007]; 0.000024 mM for N-[(5R,6R)-2,4-dioxo-1,3-diazaspiro[4.5]dec-6-yl]-4-[(2-methylquinolin-4-yl)methoxy]benzamide [Sheppeck 2007]; 0.000024 mM for N-[(5R,9R)-7-(2-methylpropanoyl)-2,4-dioxo-1,3,7-triazaspiro[4.4]non-9-yl]-4-[(2-methylquinolin-4-yl)methoxy]benzamide [Sheppeck 2007]; 0.000025 mM for N-[(5R,9R)-2,4-dioxo-1,3,7-triazaspiro[4.4]non-9-yl]-4-[(2-methylquinolin-4-yl)methoxy]benzamide [Sheppeck 2007]; 0.000028 mM for N-[1-(2,5-dioxoimidazolidin-4-yl)ethyl]-4-[(2-methylquinolin-4-yl)methoxy]benzamide [Sheppeck 2007]; 0.000029 mM for N-[(4-methyl-2,5-dioxoimidazolidin-4-yl)methyl]-4-[(2-methylquinolin-4-yl)methoxy]benzamide [Sheppeck 2007]; 0.000064 mM for (5R,6S)-N-[4-[(2-methylquinolin-4-yl)methoxy]phenyl]-2,4-dioxo-1,3-diazaspiro[4.4]nonane-6-carboxamide [Sheppeck 2007]; 0.000098 mM for N-[[(4R)-2,5-dioxoimidazolidin-4-yl]methyl]-4-[(2-methylquinolin-4-yl)methoxy]benzamide [Sheppeck 2007]; 0.00015 mM for 13-[(4R)-2,5-dioxoimidazolidin-4-yl]-N-[4-[(2-methylquinolin-4-yl)methoxy]phenyl]tridecanamide [Sheppeck 2007]; 0.00017 mM for 7-[(4R)-2,5-dioxoimidazolidin-4-yl]-N-[4-[(2-methylquinolin-4-yl)methoxy]phenyl]heptanamide [Sheppeck 2007]; 0.00021 mM for 7-(2,5-dioxoimidazolidin-4-yl)-N-[4-[(2-methylquinolin-4-yl)methoxy]phenyl]heptanamide [Sheppeck 2007]; 0.00023 mM for (5R,6R)-N-[4-[(2-methylquinolin-4-yl)methoxy]phenyl]-2,4-dioxo-1,3-diazaspiro[4.4]nonane-6-carboxamide [Sheppeck 2007]; 0.0009 mM for N-[(5R,6R)-2,4-dioxo-1,3-diazaspiro[4.4]non-6-yl]-4-[(2-methylquinolin-4-yl)methoxy]benzamide [Sheppeck 2007]
IC50 in Sus scrofa: 0.0037 mM for 7-[(4S)-2,5-dioxoimidazolidin-4-yl]-N-[4-[(2-methylquinolin-4-yl)methoxy]phenyl]heptanamide [Sheppeck 2007]; 0.0055 mM for N-[(5R,6S)-2,4-dioxo-1,3-diazaspiro[4.4]non-6-yl]-4-[(2-methylquinolin-4-yl)methoxy]benzamide [Sheppeck 2007]; 0.0074 mM for 2-[(5R,6R)-2,4-dioxo-1,3-diazaspiro[4.4]non-6-yl]-N-[4-[(2-methylquinolin-4-yl)methoxy]phenyl]acetamide [Sheppeck 2007]; 1 mM for 7-(1-methyl-2,5-dioxoimidazolidin-4-yl)-N-[4-[(2-methylquinolin-4-yl)methoxy]phenyl]heptanamide [Sheppeck 2007]; 1 mM for 7-(3-methyl-2,5-dioxoimidazolidin-4-yl)-N-[4-[(2-methylquinolin-4-yl)methoxy]phenyl]heptanamide [Sheppeck 2007]; 0.000001 mM for (3R,4R)-4-([[4-(2,3-dihydro-1H-cyclopenta[b]quinolin-9-ylmethyl)phenyl]carbonyl]amino)-N-hydroxytetrahydro-2H-pyran-3-carboxamide [Chen 2007]; 0.000001 mM for (3S,4S)-1-but-2-yn-1-yl-N-hydroxy-4-[([4-[(2-methylquinolin-4-yl)methyl]phenyl]carbonyl)amino]pyrrolidine-3-carboxamide [Chen 2007]; 0.000001 mM for (3S,4S)-N-hydroxy-4-[([4-[(2-methylquinolin-4-yl)methyl]phenyl]carbonyl)amino]pyrrolidine-3-carboxamide [Chen 2007]; 0.000001 mM for N-hydroxy-4-[([4-[(2-methylquinolin-4-yl)methyl]phenyl]carbonyl)amino]tetrahydro-2H-pyran-3-carboxamide [Chen 2007]; 0.000001 mM for tert-butyl (3S,4S)-3-(hydroxycarbamoyl)-4-[([4-[(2-methylquinolin-4-yl)methyl]phenyl]carbonyl)amino]pyrrolidine-1-carboxylate [Chen 2007]; 0.000001 mM for (3R,4R)-N-hydroxy-4-[[(4-[[2-(1-methylethyl)quinolin-4-yl]methyl]phenyl)carbonyl]amino]tetrahydro-2H-pyran-3-carboxamide (IC50 below 0.000001 mM) [Chen 2007]; 0.0000011 mM for (3S,4S)-1-(butylsulfonyl)-N-hydroxy-4-[([4-[(2-methylquinolin-4-yl)methyl]phenyl]carbonyl)amino]pyrrolidine-3-carboxamide [Chen 2007]; 0.0000012 mM for (3R,4R)-4-[([4-[(2,3-dimethylquinolin-4-yl)methyl]phenyl]carbonyl)amino]-N-hydroxytetrahydro-2H-pyran-3-carboxamide [Chen 2007]; 0.0000012 mM for (3R,4R)-4-[[(4-[[2-(dimethylamino)quinolin-4-yl]methyl]phenyl)carbonyl]amino]-N-hydroxytetrahydro-2H-pyran-3-carboxamide [Chen 2007]; 0.0000013 mM for (3R,4R)-4-([[4-(2,3-dihydrofuro[2,3-b]quinolin-4-ylmethyl)phenyl]carbonyl]amino)-N-hydroxytetrahydro-2H-pyran-3-carboxamide [Chen 2007]; 0.0000013 mM for (3R,4R)-4-[([4-[(2-cyclopropylquinolin-4-yl)methyl]phenyl]carbonyl)amino]-N-hydroxytetrahydro-2H-pyran-3-carboxamide [Chen 2007]; 0.0000013 mM for tert-butyl (3S,4S)-3-(hydroxycarbamoyl)-4-[([4-[(2-methylquinolin-4-yl)oxy]phenyl]carbonyl)amino]pyrrolidine-1-carboxylate [Chen 2007]; 0.0000015 mM for (3R,4R)-N-hydroxy-4-[([4-[(3-methylquinolin-4-yl)methyl]phenyl]carbonyl)amino]tetrahydro-2H-pyran-3-carboxamide [Chen 2007]
IC50 in Sus scrofa: 0.0000015 mM for (3S,4S)-1-(2,2-dimethylpropanoyl)-N-hydroxy-4-[([4-[(2-methylquinolin-4-yl)methyl]phenyl]carbonyl)amino]pyrrolidine-3-carboxamide [Chen 2007]; 0.0000016 mM for (3R,4R)-N-hydroxy-4-[([4-[(2-morpholin-4-ylquinolin-4-yl)methyl]phenyl]carbonyl)amino]tetrahydro-2H-pyran-3-carboxamide [Chen 2007]; 0.0000016 mM for (3S,4S)-1-(2,2-dimethylpropyl)-N-hydroxy-4-[([4-[(2-methylquinolin-4-yl)methyl]phenyl]carbonyl)amino]pyrrolidine-3-carboxamide [Chen 2007]; 0.0000016 mM for (3S,4S)-N-hydroxy-1-(2-methylpropyl)-4-[([4-[(2-methylquinolin-4-yl)methyl]phenyl]carbonyl)amino]pyrrolidine-3-carboxamide [Chen 2007]; 0.0000017 mM for (3R,4R)-4-[([4-[(2-ethylquinolin-4-yl)methyl]phenyl]carbonyl)amino]-N-hydroxytetrahydro-2H-pyran-3-carboxamide [Chen 2007]; 0.0000018 mM for N-[2-(hydroxycarbamoyl)cyclopentyl]-4-[(2-methylquinolin-4-yl)methyl]benzamide [Chen 2007]; 0.000002 mM for N-[4-[2-(hydroxyamino)-2-oxoethyl]tetrahydrofuran-3-yl]-4-[(2-methylquinolin-4-yl)methyl]benzamide [Chen 2007]; 0.0000022 mM for (3R,4R)-N-hydroxy-4-[[(4-[[2-(trifluoromethyl)quinolin-4-yl]methyl]phenyl)carbonyl]amino]tetrahydro-2H-pyran-3-carboxamide [Chen 2007]; 0.0000025 mM for (3S,4S)-N-hydroxy-1-methyl-4-[([4-[(2-methylquinolin-4-yl)methyl]phenyl]carbonyl)amino]pyrrolidine-3-carboxamide [Chen 2007]; 0.0000026 mM for (3R,4R)-4-([[4-(1,3-dihydrofuro[3,4-b]quinolin-9-ylmethyl)phenyl]carbonyl]amino)-N-hydroxytetrahydro-2H-pyran-3-carboxamide [Chen 2007]; 0.0000033 mM for methyl (3S,4S)-3-(hydroxycarbamoyl)-4-[([4-[(2-methylquinolin-4-yl)methyl]phenyl]carbonyl)amino]pyrrolidine-1-carboxylate [Chen 2007]; 0.0000035 mM for (3S,4S)-N-hydroxy-4-[([4-[(2-methylquinolin-4-yl)oxy]phenyl]carbonyl)amino]pyrrolidine-3-carboxamide [Chen 2007]; 0.0000043 mM for (3S,4S)-N-hydroxy-4-[([4-[(2-methylquinolin-4-yl)methyl]phenyl]carbonyl)amino]-1-prop-2-yn-1-ylpyrrolidine-3-carboxamide [Chen 2007]; 0.0000078 mM for (3R,4R)-4-[([4-[(3-ethyl-2-methylquinolin-4-yl)methyl]phenyl]carbonyl)amino]-N-hydroxytetrahydro-2H-pyran-3-carboxamide [Chen 2007]; 0.000097 mM for N-[1-[2-(hydroxyamino)-2-oxoethyl]cyclohexyl]-4-[(2-methylquinolin-4-yl)methyl]benzamide [Chen 2007]; 0.0000004 mM for (3S,4S)-N-hydroxy-1-(1-methylethyl)-4-[([4-[(2-methylquinolin-4-yl)methoxy]phenyl]carbonyl)amino]pyrrolidine-3-carboxamide [Ott 2008]; 0.00000063 mM for N-[(1R,2S)-4,4-difluoro-2-(hydroxycarbamoyl)cyclopentyl]-4-[(2-methylquinolin-4-yl)methoxy]benzamide [Ott 2008]; 0.00000094 mM for (3S,4S)-N-hydroxy-4-[([4-[(2-methylquinolin-4-yl)methoxy]phenyl]carbonyl)amino]-1-prop-2-en-1-ylpyrrolidine-3-carboxamide [Ott 2008]
IC50 in Sus scrofa: 0.000001 mM for (3R,4S)-N-hydroxy-4-[([4-[(2-methylquinolin-4-yl)methoxy]phenyl]carbonyl)amino]tetrahydrofuran-3-carboxamide [Ott 2008]; 0.000001 mM for (3S,4S)-1-cyclobutyl-N-hydroxy-4-[([4-[(2-methylquinolin-4-yl)methoxy]phenyl]carbonyl)amino]pyrrolidine-3-carboxamide [Ott 2008]; 0.000001 mM for (5R,7S,8R)-N-hydroxy-8-[([4-[(2-methylquinolin-4-yl)methoxy]phenyl]carbonyl)amino]-1-oxaspiro[4.4]nonane-7-carboxamide [Ott 2008]; 0.000001 mM for (5S,6S)-N-hydroxy-5-[([4-[(2-methylquinolin-4-yl)methoxy]phenyl]carbonyl)amino]-2,3,5,6-tetrahydro-4aH-cyclopenta[b][1,4]dioxine-6-carboxamide [Ott 2008]; 0.000001 mM for (5S,7S,8R)-N-hydroxy-8-[([4-[(2-methylquinolin-4-yl)methoxy]phenyl]carbonyl)amino]-1-oxaspiro[4.4]nonane-7-carboxamide [Ott 2008]; 0.000001 mM for (7S,8R)-N-hydroxy-8-[([4-[(2-methylquinolin-4-yl)methoxy]phenyl]carbonyl)amino]-1,4-dioxaspiro[4.4]nonane-7-carboxamide [Ott 2008]; 0.000001 mM for methyl (3S,4S)-3-(hydroxycarbamoyl)-4-[([4-[(2-methylquinolin-4-yl)methoxy]phenyl]carbonyl)amino]pyrrolidine-1-carboxylate [Ott 2008]; 0.000001 mM for N-[(1R,2S)-4-aziridin-1-yl-2-(hydroxycarbamoyl)cyclopentyl]-4-[(2-methylquinolin-4-yl)methoxy]benzamide (IC50 below 0.000001 mM) [Ott 2008]; 0.0000011 mM for (3S,4S)-N-hydroxy-1-(2-methylpropyl)-4-[([4-[(2-methylquinolin-4-yl)methoxy]phenyl]carbonyl)amino]pyrrolidine-3-carboxamide [Ott 2008]; 0.0000013 mM for (3S,4S)-1-acetyl-N-hydroxy-4-[([4-[(2-methylquinolin-4-yl)methoxy]phenyl]carbonyl)amino]pyrrolidine-3-carboxamide [Ott 2008]; 0.0000015 mM for (3S,4S)-N-hydroxy-1-(2-methylprop-2-en-1-yl)-4-[([4-[(2-methylquinolin-4-yl)methoxy]phenyl]carbonyl)amino]pyrrolidine-3-carboxamide [Ott 2008]; 0.0000015 mM for 1-methylethyl (3S,4S)-3-(hydroxycarbamoyl)-4-[([4-[(2-methylquinolin-4-yl)methoxy]phenyl]carbonyl)amino]pyrrolidine-1-carboxylate [Ott 2008]; 0.0000016 mM for (3S,4S)-N-hydroxy-1-methyl-4-[([4-[(2-methylquinolin-4-yl)methoxy]phenyl]carbonyl)amino]pyrrolidine-3-carboxamide [Ott 2008]; 0.0000016 mM for (3S,4S)-N-hydroxy-4-[([4-[(2-methylquinolin-4-yl)methoxy]phenyl]carbonyl)amino]-1-phenylpyrrolidine-3-carboxamide [Ott 2008]; 0.0000018 mM for N-[(1R,2S)-2-(hydroxycarbamoyl)-4-oxocyclopentyl]-4-[(2-methylquinolin-4-yl)methoxy]benzamide [Ott 2008]; 0.000002 mM for (3S,4S)-1-(furan-2-ylmethyl)-N-hydroxy-4-[([4-[(2-methylquinolin-4-yl)methoxy]phenyl]carbonyl)amino]pyrrolidine-3-carboxamide [Ott 2008]; 0.0000021 mM for (3S,4S)-N-hydroxy-1-(2-methylpropanoyl)-4-[([4-[(2-methylquinolin-4-yl)methoxy]phenyl]carbonyl)amino]pyrrolidine-3-carboxamide [Ott 2008]
IC50 in Sus scrofa: 0.0000023 mM for (3R,4S)-N-hydroxy-4-[([4-[(2-methylquinolin-4-yl)methoxy]phenyl]carbonyl)amino]tetrahydrofuran-3-carboxamide [Ott 2008]; 0.0000046 mM for N-[(1R,2S)-4-hydroxy-2-(hydroxycarbamoyl)cyclopentyl]-4-[(2-methylquinolin-4-yl)methoxy]benzamide [Ott 2008]; 0.0000063 mM for (3S,4S)-N-hydroxy-4-[([4-[(2-methylquinolin-4-yl)methoxy]phenyl]carbonyl)amino]pyrrolidine-3-carboxamide [Ott 2008]; 0.000001 mM for (3R,4R)-N-hydroxy-4-[([4-[(2-methylquinolin-4-yl)methoxy]phenyl]carbonyl)amino]tetrahydro-2H-pyran-3-carboxamide [Duan 2008]; 0.000001 mM for (3S,4S)-N-hydroxy-3-[([4-[(2-methylquinolin-4-yl)methoxy]phenyl]carbonyl)amino]piperidine-4-carboxamide [Duan 2008]; 0.000001 mM for N-[(1S,2R)-2-(hydroxycarbamoyl)cyclopentyl]-4-[(2-methylquinolin-4-yl)methoxy]benzamide [Duan 2008]; 0.000001 mM for N-[2-(hydroxycarbamoyl)cyclobutyl]-4-[(2-methylquinolin-4-yl)methoxy]benzamide [Duan 2008]; 0.000001 mM for (3R,4S)-N-hydroxy-3-[([4-[(2-methylquinolin-4-yl)methoxy]phenyl]carbonyl)amino]piperidine-4-carboxamide (IC50 below 0.000001 mM) [Duan 2008]; 0.000001 mM for (3S,4S)-N-hydroxy-3-[([4-[(2-methylquinolin-4-yl)methoxy]phenyl]carbonyl)amino]tetrahydro-2H-pyran-4-carboxamide (IC50 below 0.000001 mM) [Duan 2008]; 0.000002 mM for (3S,4S)-1-[2-(dimethylamino)ethyl]-N-hydroxy-3-[([4-[(2-methylquinolin-4-yl)methoxy]phenyl]carbonyl)amino]piperidine-4-carboxamide [Duan 2008]; 0.000002 mM for (3S,4S)-1-tert-butyl-N-hydroxy-3-[([4-[(2-methylquinolin-4-yl)methoxy]phenyl]carbonyl)amino]piperidine-4-carboxamide [Duan 2008]; 0.000003 mM for 2,6-anhydro-3,4,5-trideoxy-1-(hydroxyamino)-3-[([4-[(2-methylquinolin-4-yl)methoxy]phenyl]carbonyl)amino]-D-threo-hexose [Duan 2008]; 0.000024 mM for (3S,4R)-N-hydroxy-4-[([4-[(2-methylquinolin-4-yl)methoxy]phenyl]carbonyl)amino]piperidine-3-carboxamide [Duan 2008]; 0.0002 mM for N-[(1R,2S)-2-(hydroxycarbamoyl)cyclopentyl]-4-[(2-methylquinolin-4-yl)methoxy]benzamide [Duan 2008]; 0.000001 mM for (3S,4S)-N-hydroxy-3-[[(4-[[2-(trifluoromethyl)pyrazolo[1,5-a]pyridin-3-yl]methyl]phenyl)carbonyl]amino]tetrahydro-2H-pyran-4-carboxamide [Lu 2008]; 0.000001 mM for (3S,4S)-3-[([4-[(2-cyclopropylimidazo[1,2-a]pyridin-3-yl)methyl]phenyl]carbonyl)amino]-N-hydroxytetrahydro-2H-pyran-4-carboxamide [Lu 2008]; 0.000001 mM for (3S,4S)-N-hydroxy-3-[([4-[(2-methylimidazo[1,2-a]pyridin-3-yl)methyl]phenyl]carbonyl)amino]tetrahydro-2H-pyran-4-carboxamide [Lu 2008]; 0.000001 mM for (3S,4S)-N-hydroxy-4-[([4-[(2-methyl-1-benzofuran-3-yl)methyl]phenyl]carbonyl)amino]pyrrolidine-3-carboxamide [Lu 2008]
IC50 in Sus scrofa: 0.000001 mM for (3S,4S)-3-[([4-[(2-ethyl-1H-indol-3-yl)methyl]phenyl]carbonyl)amino]-N-hydroxytetrahydro-2H-pyran-4-carboxamide [Lu 2008]; 0.000001 mM for (3S,4S)-N-hydroxy-4-[([4-[(2-methyl-1H-indol-3-yl)methyl]phenyl]carbonyl)amino]-1-prop-2-yn-1-ylpyrrolidine-3-carboxamide [Lu 2008]; 0.0000015 mM for (3S,4S)-N-hydroxy-3-[[(4-[[2-(trifluoromethyl)imidazo[1,2-a]pyridin-3-yl]methyl]phenyl)carbonyl]amino]tetrahydro-2H-pyran-4-carboxamide [Lu 2008]; 0.0000016 mM for (3S,4S)-N-hydroxy-3-[([4-[(2-methyl-1-benzofuran-3-yl)methyl]phenyl]carbonyl)amino]tetrahydro-2H-pyran-4-carboxamide [Lu 2008]; 0.0000017 mM for (3S,4S)-N-hydroxy-3-[[(4-[[2-(1-methylethyl)pyrazolo[1,5-a]pyridin-3-yl]methyl]phenyl)carbonyl]amino]tetrahydro-2H-pyran-4-carboxamide [Lu 2008]; 0.0000018 mM for (3S,4S)-N-hydroxy-4-[[(4-[[2-(1-methylethyl)-1-benzofuran-3-yl]methyl]phenyl)carbonyl]amino]pyrrolidine-3-carboxamide [Lu 2008]; 0.000002 mM for (3S,4S)-3-[([4-[(2-ethylpyrazolo[1,5-a]pyridin-3-yl)methyl]phenyl]carbonyl)amino]-N-hydroxytetrahydro-2H-pyran-4-carboxamide [Lu 2008]; 0.0000021 mM for (3S,4S)-N-hydroxy-3-[[(4-[[2-(1-methylethyl)-1-benzofuran-3-yl]methyl]phenyl)carbonyl]amino]tetrahydro-2H-pyran-4-carboxamide [Lu 2008]; 0.0000022 mM for (3S,4S)-N-hydroxy-4-[([4-[(2-methyl-1H-indol-3-yl)methyl]phenyl]carbonyl)amino]pyrrolidine-3-carboxamide [Lu 2008]; 0.0000028 mM for (3S,4S)-3-[([4-[(2-tert-butylpyrazolo[1,5-a]pyridin-3-yl)methyl]phenyl]carbonyl)amino]-N-hydroxytetrahydro-2H-pyran-4-carboxamide [Lu 2008]; 0.0000032 mM for (3S,4S)-N-hydroxy-3-[[(4-[[2-(1-methylethyl)imidazo[1,2-a]pyridin-3-yl]methyl]phenyl)carbonyl]amino]tetrahydro-2H-pyran-4-carboxamide [Lu 2008]; 0.000006 mM for (3S,4S)-N-hydroxy-3-[([4-[(2-methyl-1H-indol-3-yl)methyl]phenyl]carbonyl)amino]tetrahydro-2H-pyran-4-carboxamide [Lu 2008]; 0.00035 mM for N-hydroxy-2(R)-[7-benzyloxy-2,3,4,5-tetrahydrobenzo-[1,2,5-f]thiadiazepine-1,1-dioxide]-4-methylpentanamide (human peripheral blood mononuclear cell assay (PBMC)) [Cherney 2003]; 0.00047 mM for N-hydroxy-2(R)-[7-(3-nitrophenoxy)-2,3,4,5-tetrahydrobenzo[1,2,5-f]thiadiazepine-1,1-dioxide]propanamide (human peripheral blood mononuclear cell assay (PBMC)) [Cherney 2003]; 0.00077 mM for N-hydroxy-2(R)-[7-(3,5-dimethoxybenzyloxy)-2,3,4,5-tetrahydrobenzo[1,2,5-f]thiadiazepine-1,1-dioxide]propanamide (human peripheral blood mononuclear cell assay (PBMC)) [Cherney 2003]; 0.00084 mM for N-hydroxy-2(R)-[7-(4-trifluoromethylphenoxy)-2,3,4,5-tetrahydrobenzo[1,2,5-f]thiadiazepine-1,1-dioxide]propanamide (human peripheral blood mononuclear cell assay (PBMC)) [Cherney 2003]
IC50 in Sus scrofa: 0.0009 mM for methyl (5R)-5-{7-[(3,5-dimethoxybenzyl)oxy]-1,1-dioxido-4,5-dihydro-1,2,5-benzothiadiazepin-2(3H)-yl}-6-(hydroxyamino)-6-oxohexanoate (human peripheral blood mononuclear cell assay (PBMC)) [Cherney 2003]; 0.00094 mM for N-hydroxy-2(R)-[7-(3,5-dichlorobenzyloxy)-2,3,4,5-tetrahydrobenzo[1,2,5-f]thiadiazepine-1,1-dioxide]propanamide (human peripheral blood mononuclear cell assay (PBMC)) [Cherney 2003]; 0.0011 mM for methyl (5R)-5-{7-[(3,5-diethoxybenzyl)oxy]-1,1-dioxido-4,5-dihydro-1,2,5-benzothiadiazepin-2(3H)-yl}-6-(hydroxyamino)-6-oxohexanoate (human peripheral blood mononuclear cell assay (PBMC)) [Cherney 2003]; 0.0012 mM for N-hydroxy-2(R)-[7-(4-nitrophenoxy)-2,3,4,5-tetrahydrobenzo[1,2,5-f]thiadiazepine-1,1-dioxide]propanamide (human peripheral blood mononuclear cell assay (PBMC)) [Cherney 2003]; 0.0019 mM for N-hydroxy-2(R)-[7-(3,5-dimethoxybenzyloxy)-2,3,4,5-tetrahydrobenzo[1,2,5-f]thiadiazepine 1,1-dioxide]-6-N-(methanesulfonyl)hexylamide (human peripheral blood mononuclear cell assay (PBMC)) [Cherney 2003]; 0.0029 mM for N-hydroxy-2(R)-[7-(2,6-methylpyridyl-4-methyleneoxy)-2,3,4,5-tetrahydrobenzo[1,2,5-f]thiadiazepine-1,1-dioxide]-propanamide (human peripheral blood mononuclear cell assay (PBMC)) [Cherney 2003]; 0.004 mM for N-hydroxy-2(R)-[7-(3,5-dimethoxybenzyloxy)-2,3,4,5-tetrahydrobenzo[1,2,5-f]thiadiazepine-1,1-dioxide]-3-methylbutanamide (human peripheral blood mononuclear cell assay (PBMC)) [Cherney 2003]; 0.0045 mM for N-hydroxy-2(R)-[7-(3,5-diethoxybenzyloxy)-2,3,4,5-tetrahydrobenzo[1,2,5-f]thiadiazepine-1,1-dioxide]propanamide (human peripheral blood mononuclear cell assay (PBMC)) [Cherney 2003]; 0.0054 mM for N-hydroxy-2(R)-[7-(3,5-dimethoxybenzyloxy)-2,3,4,5-tetrahydrobenzo[1,2,5-f]thiadiazepine-1,1-dioxide]-4-methylpentanamide (human peripheral blood mononuclear cell assay (PBMC)) [Cherney 2003]; 0.0062 mM for N-hydroxy-2(R)-[7-(3,5-diethoxybenzyloxy)-2,3,4,5-tetrahydrobenzo[1,2,5-f]thiadiazepine-1,1-dioxide]-4-methoxycarbonylbutanamide (human peripheral blood mononuclear cell assay (PBMC)) [Cherney 2003]; 0.0072 mM for N-hydroxy-2(R)-[7-(3,5-dimethoxybenzyloxy)-2,3,4,5-tetrahydrobenzo[1,2,5-f]thiadiazepine-1,1-dioxide]-4-methoxycarbonylbutanamide (human peripheral blood mononuclear cell assay (PBMC)) [Cherney 2003]; 0.0082 mM for N-hydroxy-2(R)-[7-(3,5-diethoxybenzyloxy)-2,3,4,5-tetrahydrobenzo[1,2,5-f]thiadiazepine-1,1-dioxide]-3-methylbutanamide (human peripheral blood mononuclear cell assay (PBMC)) [Cherney 2003]
IC50 in Sus scrofa: 0.0095 mM for N-hydroxy-2(R)-[7-hydroxy-2,3,4,5-tetrahydrobenzo-[1,2,5-f]thiadiazepine-1,1-dioxide]-4-methylpentamide (human peripheral blood mononuclear cell assay (PBMC)) [Cherney 2003]; 0.0245 mM for N-hydroxy-2(R)-[7-(4,5-dimethylthiazolyl-2-methyleneoxy)-2,3,4,5-tetrahydrobenzo[1,2,5-f]thiadiazepine-1,1-dioxide]-3-methylbutanamide (human peripheral blood mononuclear cell assay (PBMC)) [Cherney 2003]
Localisation in Sus scrofa: membrane (membrane-bound) [Becherer 2000, Xue 2001]; extracellular (disintegrin and protease regions) [Xue 2001]
Source tissue in Sus scrofa: blood (cellular suppression of TNF-alpha is measured using human whole blood (WBA) stimulated with lipopolysaccharide (LPS)) [Lu 2008]
Cloning in Sus scrofa: recombinant TACE expressed in insect cells [Becherer 2000]

Enzyme: EC 3.4.24.86: ADAM 17 endopeptidase.
Names used in Sus scrofa: TACE [Duan 2006, Sheppeck 2007, Chen 2007, Ott 2008, Duan 2008, Bandarage 2008, Lu 2008, Cherney 2003]; tumor necrosis factor-alpha converting enzyme [Duan 2006, Sheppeck 2007, Ott 2008]; ADAM-17 [Sheppeck 2007]; tumor necrosis factor alpha-converting enzyme [Chen 2007, Duan 2008, Bandarage 2008]; TNF-alpha converting enzyme [Ott 2008]

References:
[Becherer 2000] Becherer, J.D.; Lambert, M.H.; Andrews, R.C. The tumor necrosis factor-alpha converting enzyme (2000), Handbook of Experimental Pharmacology, (von der Helm, K. ; Korant, B. C. ; Cheronis, J. C. eds. ), 140, 235-258.
[Xue 2001] Xue, C.B.; He, X.; Corbett, R.L.; Roderick, J.; Wasserman, Z.R.; Liu, R.Q.; Jaffee, B.D.; Covington, M.B.; Qian, M.; Trzaskos, J.M.; Newton, R.C.; Magolda, R.L.; Wexler, R.R.; Decicco, C.P. Discovery of macrocyclic hydroxamic acids containing biphenylmethyl derivatives at P1', a series of selective TNF-alpha converting enzyme inhibitors with potent cellular activity in the inhibition of TNF-alpha release (2001), J. Med. Chem., 44, 3351-3354.
[Duan 2006] Duan, J.J.; Chen, L.; Lu, Z.; Jiang, B.; Asakawa, N.; Sheppeck, J.E.; Liu, R.Q.; Covington, M.B.; Pitts, W.; Kim, S.H.; Decicco, C.P. Discovery of low nanomolar non-hydroxamate inhibitors of tumor necrosis factor-alpha converting enzyme (TACE) (2006), Bioorg. Med. Chem. Lett., 17, 266-271.
[Sheppeck 2007] Sheppeck, J.E.; Gilmore, J.L.; Yang, A.; Chen, X.; Xue, C.; Roderick, J.; Liu, R.; Covington, M.B.; Decicco, C.P.; Duan, J.J. Discovery of novel hydantoins as selective non-hydroxamate inhibitors of tumor necrosis factor-alpha converting enzyme (TACE) (2007), Bioorg. Med. Chem. Lett., 17, 1413-1417.
[Chen 2007] Chen, X.; Ghavimi, B.; Corbett, R.L.; Xue, C.; Liu, R.; Covington, M.B.; Qian, M.; Vaddi, K.G.; Christ, D.D.; Hartman, K.D.; Ribadeneira, M.D.; Trzaskos, J.M.; Newton, R.C.; Decicco, C.P.; Duan, J.J. A new 4-(2-methylquinolin-4-ylmethyl)phenyl P1 group for the beta-amino hydroxamic acid derived TACE inhibitors (2007), Bioorg. Med. Chem. Lett., 17, 1865-1870.
[Ott 2008] Ott, G.R.; Asakawa, N.; Liu, R.; Covington, M.B.; Qian, M.; Vaddi, K.; Newton, R.C.; Trzaskos, J.M.; Christ, D.D.; Galya, L.; Scholz, T.; Marshall, W.; Duan, J.J. alpha,beta-cyclic-beta-Benzamido hydroxamic acids: Novel oxaspiro[4.4]nonane templates for the discovery of potent, selective, orally bioavailable inhibitors of tumor necrosis factor-alpha converting enzyme (TACE) (2008), Bioorg. Med. Chem. Lett., 18, 1288-1292.
[Duan 2008] Duan, J.J.; Chen, L.; Lu, Z.; Xue, C.; Liu, R.; Covington, M.B.; Qian, M.; Wasserman, Z.R.; Vaddi, K.; Christ, D.D.; Trzaskos, J.M.; Newton, R.C.; Decicco, C.P. Discovery of beta-benzamido hydroxamic acids as potent, selective, and orally bioavailable TACE inhibitors (2008), Bioorg. Med. Chem. Lett., 18, 241-246.
[Bandarage 2008] Bandarage, U.K.; Wang, T.; Come, J.H.; Perola, E.; Wei, Y.; Rao, B.G. Novel thiol-based TACE inhibitors. Part 2: Rational design, synthesis, and SAR of thiol-containing aryl sulfones (2008), Bioorg. Med. Chem. Lett., 18, 44-48.
[Lu 2008] Lu, Z.; Ott, G.R.; Anand, R.; Liu, R.Q.; Covington, M.B.; Vaddi, K.; Qian, M.; Newton, R.C.; Christ, D.D.; Trzaskos, J.; Duan, J.J. Potent, selective, orally bioavailable inhibitors of tumor necrosis factor-alpha converting enzyme (TACE): discovery of indole, benzofuran, imidazopyridine and pyrazolopyridine P1 substituents (2008), Bioorg. Med. Chem. Lett., 18, 1958-1962.
[Cherney 2003] Cherney, R.J.; Duan, J.J.; Voss, M.E.; Chen, L.; Wang, L.; Meyer,D.T.; Wasserman, Z.R.; Hardman, K.D.; Liu, R.Q.; Covington, M.B.; Qian, M.; Mandlekar, S.; Christ, D.; Trzaskos, J.M.; Newton, R.C.; Magolda, R.L.; Wexler, R.R.; Decicco, C.P. Design, synthesis, and evaluation of benzothiadiazepine hydroxamates as selective tumor necrosis factor-alpha converting enzyme inhibitors (2003), J. Med. Chem., 46, 1811-1823.